MNXR122120: RXN-8058.c

Reaction: (+)-Arteannuin + H2O = dihydroartemisinic acid hydroperoxide + H(+) + O2
Mass and charge balanced.
Compounds:
- (+)-Arteannuin (MNXM1106895; chebi:182769), C15H22O5, charge 0, SMILES C[C@@H]1CC[C@H]2[C@@H](C)C(=O)O[C@@H]3OC4(C)CC[C@@H]1[C@]32OO4
- H2O (WATER; mnx:WATER), H2O, charge 0, SMILES [H]O[H]
- dihydroartemisinic acid hydroperoxide (MNXM11369; metacycM:CPD-7560), C15H23O4, charge -1, SMILES C[C@@H]1CC[C@@H]([C@@H](C)C(=O)[O-])C2=CC(C)(OO)CC[C@H]21
- H(+) (MNXM1; mnx:PROTON), H, charge 1, SMILES [H+]
- O2 (MNXM735438; chebi:15379), O2, charge 0, SMILES O=O

The same reaction in each source database:
- MetaCyc RXN-8058: dihydroartemisinic acid hydroperoxide + dioxygen + H+ => artemisinin + H2O
- ModelSEED rxn24586 (RXN-8058.c): O2 + H+ + dihydroartemisinic acid hydroperoxide = H2O + Artemisinin
